# hiw (highwire)

Organism: Drosophila melanogaster
Source: UbiBrowser, known E3 ligase substrates

E3 family: RING

Substrates (1):
- Nmnat (Nicotinamide mononucleotide adenylyltransferase): PMID 29997255
